# Foscarnet sodium hydrate (JAN)
KEGG drug D02267
Also called: Foscarnet sodium hexahydrate; Trisodium phosphonoformate hexahydrate; Foscavir (TN)

Properties
* Formula: CO5P. 6H2O. 3Na
* Exact mass: 299.9810
* Mol weight: 300.04

Efficacy
* Antiviral, DNA polymerase inhibitor

Targets
* HCMV DNA polymerase

Pathways of the targets
* Viral replication (ko03240)

Class
* Antiviral
* DG01937  Anti-cytomegalovirus agent

Classification
* Anatomical Therapeutic Chemical (ATC) classification > J ANTIINFECTIVES FOR SYSTEMIC USE > J05 ANTIVIRALS FOR SYSTEMIC USE > J05A DIRECT ACTING ANTIVIRALS > J05AD Phosphonic acid derivatives > J05AD01 Foscarnet
* USP drug classification > Antivirals > Anti-cytomegalovirus (CMV) Agents > Foscarnet
* USP drug classification > Antivirals > Antiherpetic Agents > Foscarnet
* Therapeutic category of drugs in Japan > 6  Agents against pathologic organisms and parasites > 62  Chemotherapeutics > 625  Antivirals > 6250  Antivirals
* Drug groups > Antiviral > DG01937  Anti-cytomegalovirus agent > DG00651  Foscarnet
* Drug classes > Antiviral > DG01937  Anti-cytomegalovirus agent
* Antimicrobials > Antivirals > Genome replication inhibitor > Herpesvirus DNA polymerase inhibitor

Comment
* Phosphonic acid derivative
* Therapeutic category: 6250
* ATC code: J05AD01
* Chemical structure group: DG00651
* Product (DG00651): D02267<JP/US>

Cross-references
* CAS: 34156-56-4
* PubChem: 7849326
* LigandBox: D02267
* NIKKAJI: J2.215.056A
